MNXR203117: reaction in the MetaNetX namespace

Reaction: (3S,4S,5R,6R)-3,4,5,6,7-pentahydroxy-2-oxoheptanoate (MNXM1411674) = 3-hydroxypyruvate (MNXM392) + D-erythrose (MNXM737002)
Mass and charge balanced.
Compounds:
- (3S,4S,5R,6R)-3,4,5,6,7-pentahydroxy-2-oxoheptanoate (MNXM1411674; chebi:231439), C7H11O8, charge -1, SMILES O=C([O-])C(=O)[C@@H](O)[C@@H](O)[C@H](O)[C@H](O)CO
- 3-hydroxypyruvate (MNXM392; chebi:17180), C3H3O4, charge -1, SMILES O=C([O-])C(=O)CO
- D-erythrose (MNXM737002; chebi:27904), C4H8O4, charge 0, SMILES O=C[C@H](O)[C@H](O)CO

The same reaction in each source database:
- Rhea 80075: D-erythrose + 3-hydroxypyruvate = (3S,4S,5R,6R)-3,4,5,6,7-pentahydroxy-2-oxoheptanoate
